1-deoxy-D-xylulose 5-phosphate biosynthesis in Novosphingobium aromaticivorans (strain ATCC 700278 / DSM 12444 / CCUG 56034 / CIP 105152 / NBRC 16084 / F199)

Class: Metabolic intermediate biosynthesis

Sub-pathway: 1-deoxy-D-xylulose 5-phosphate from D-glyceraldehyde 3-phosphate and pyruvate
Step 1 of 1: 1-deoxy-D-xylulose-5-phosphate synthase, gene dxs (Saro_0161), UniProt Q2GC13, EC 2.2.1.7
  D-glyceraldehyde 3-phosphate + pyruvate + H(+) = 1-deoxy-D-xylulose 5-phosphate + CO2 [RHEA:12605]
  Cofactors: Mg(2+), thiamine diphosphate
  Function: Catalyzes the acyloin condensation reaction between C atoms 2 and 3 of pyruvate and glyceraldehyde 3-phosphate to yield 1-deoxy-D-xylulose-5-phosphate (DXP).
  Evidence for the pathway: by sequence model
